MNXR162483: Dodecenoyl Coenzyme A Isomerase

Reaction: Trans-3-Cis-8-Tetradecadienoyl Coenzyme A (MNXM744505) = Trans-2-Cis-8-Tetradecadienoyl Coenzyme A (MNXM744506)
Mass and charge balanced.
Compounds:
- Trans-3-Cis-8-Tetradecadienoyl Coenzyme A (MNXM744505; biggM:CE5119), C35H54N7O17P3S, charge -4, SMILES CCCCC/C=C\CCC/C=C\CC(=O)SCCNC(=O)CCNC(=O)C(O)C(C)(C)COP(=O)([O-])OP(=O)([O-])OCC1O[C@H](N2C=NC3=C2N=CN=C3N)C(O)C1OP(=O)([O-])[O-]
- Trans-2-Cis-8-Tetradecadienoyl Coenzyme A (MNXM744506; biggM:CE5120), C35H54N7O17P3S, charge -4, SMILES CCCCC/C=C\CCCC/C=C/C(=O)SCCNC(=O)CCNC(=O)C(O)C(C)(C)COP(=O)([O-])OP(=O)([O-])OCC1O[C@H](N2C=NC3=C2N=CN=C3N)C(O)C1OP(=O)([O-])[O-]

The same reaction in each source database:
- BiGG RE3003M (Dodecenoyl Coenzyme A Isomerase): Trans-3-Cis-8-Tetradecadienoyl Coenzyme A = Trans-2-Cis-8-Tetradecadienoyl Coenzyme A
